Celf2 (MGI:MGI:1338822)
Organism: Mus musculus
Type: Gene Ontology causal activity model

Annotated activities:
- Celf2 acts causally upstream of or within mRNA splice site recognition [direct assay: PMID 11158314]
Other statements:
- Celf2 (located in cytoplasm (part of heart)) [direct assay: PMID 19075228]
- Celf2 (located in nucleus (part of heart)) [direct assay: PMID 15830352]
- Celf2 (located in nucleus) [sequence similarity: PMID 11158314]